Type: protein
Organism: Homo sapiens

Curated causal relations that act on it:
TNF (Tumor necrosis factor) up-regulates the activity of [this protein] (indirect).
  Evidence (PMID 26112872; Mus musculus, cerebral cortical neuron): TNF-α increases Na(+) currents by accelerating the channel activation as well as increasing the expression of VGSCs in a mechanism dependent upon NF-κB and p38 MAPK signal pathways in CNS neurons. TNF-α increased Na(+) currents by accelerating the activation of VGSCs. The threshold for action potential (AP) was decreased and firing rate were increased. VGSCs were up-regulated at both the mRNA and protein levels.

CSNK2A1 (Casein kinase II subunit alpha) up-regulates the activity of [this protein] by phosphorylation at Ser1126 (TEEFSSEsDMEESKE), Ser1124 (LNTEEFSsESDMEES), Ser1112 (VPIAVGEsDFENLNT).
  Evidence (PMID 19064667; Homo sapiens, neuron): We found that the ankyrin-binding motif of Na(v)1.2 that determines channel concentration at the AIS depends on a glutamate residue (E1111), but also on several serine residues (S1112, S1124, and S1126). We showed that phosphorylation of these residues by protein kinase CK2 (CK2) regulates Na(v) channel interaction with ankyrins.   inhibition of CK2 activity reduced sodium channel accumulation at the AIS of neurons. In conclusion, CK2 contributes to sodium channel organization by regulating their interaction with ankyrin G.

CSNK2A2 (Casein kinase II subunit alpha') up-regulates the activity of [this protein] by phosphorylation at Ser1112 (VPIAVGEsDFENLNT), Ser1126 (TEEFSSEsDMEESKE), Ser1124 (LNTEEFSsESDMEES).
  Evidence (PMID 19064667; Homo sapiens, neuron): We found that the ankyrin-binding motif of Na(v)1.2 that determines channel concentration at the AIS depends on a glutamate residue (E1111), but also on several serine residues (S1112, S1124, and S1126). We showed that phosphorylation of these residues by protein kinase CK2 (CK2) regulates Na(v) channel interaction with ankyrins.   inhibition of CK2 activity reduced sodium channel accumulation at the AIS of neurons. In conclusion, CK2 contributes to sodium channel organization by regulating their interaction with ankyrin G.

CSNK2A3 (Casein kinase II subunit alpha 3) up-regulates the activity of [this protein] by phosphorylation at Ser1126 (TEEFSSEsDMEESKE), Ser1112 (VPIAVGEsDFENLNT), Ser1124 (LNTEEFSsESDMEES).
  Evidence (PMID 19064667; Homo sapiens, neuron): We found that the ankyrin-binding motif of Na(v)1.2 that determines channel concentration at the AIS depends on a glutamate residue (E1111), but also on several serine residues (S1112, S1124, and S1126). We showed that phosphorylation of these residues by protein kinase CK2 (CK2) regulates Na(v) channel interaction with ankyrins.   inhibition of CK2 activity reduced sodium channel accumulation at the AIS of neurons. In conclusion, CK2 contributes to sodium channel organization by regulating their interaction with ankyrin G.

CSNK2B (Casein kinase II subunit beta) up-regulates the activity of [this protein] by phosphorylation at Ser1112 (VPIAVGEsDFENLNT), Ser1124 (LNTEEFSsESDMEES), Ser1126 (TEEFSSEsDMEESKE).
  Evidence (PMID 19064667; Homo sapiens, neuron): We found that the ankyrin-binding motif of Na(v)1.2 that determines channel concentration at the AIS depends on a glutamate residue (E1111), but also on several serine residues (S1112, S1124, and S1126). We showed that phosphorylation of these residues by protein kinase CK2 (CK2) regulates Na(v) channel interaction with ankyrins.   inhibition of CK2 activity reduced sodium channel accumulation at the AIS of neurons. In conclusion, CK2 contributes to sodium channel organization by regulating their interaction with ankyrin G.

TNF (Tumor necrosis factor) increases the expression of [this protein] by transcriptional regulation (indirect).
  Evidence (PMID 26112872; Mus musculus): TNF-α increases Na(+) currents by accelerating the channel activation as well as increasing the expression of VGSCs in a mechanism dependent upon NF-κB and p38 MAPK signal pathways in CNS neurons. TNF-α increased Na(+) currents by accelerating the activation of VGSCs. The threshold for action potential (AP) was decreased and firing rate were increased. VGSCs were up-regulated at both the mRNA and protein levels.

FGF11 (Fibroblast growth factor 11) down-regulates the activity of [this protein] by binding.
  Evidence (PMID 20679355; Homo sapiens, neuron): Sodium channel fast inactivation is modulated by alpha subunit interaction with a family of cytoplasmic proteins termed fibroblast growth factor homologous factors (FHFs). In this paper, we report that all A-type FHFs exert rapid onset long-term inactivation on Nav1.6 and other sodium channels.

FGF12 (Fibroblast growth factor 12) down-regulates the activity of [this protein] by binding.
  Evidence (PMID 20679355; Homo sapiens, neuron): Sodium channel fast inactivation is modulated by alpha subunit interaction with a family of cytoplasmic proteins termed fibroblast growth factor homologous factors (FHFs). In this paper, we report that all A-type FHFs exert rapid onset long-term inactivation on Nav1.6 and other sodium channels.

FGF13 (Fibroblast growth factor 13) down-regulates the activity of [this protein] by binding.
  Evidence (PMID 20679355; Homo sapiens, neuron): Sodium channel fast inactivation is modulated by alpha subunit interaction with a family of cytoplasmic proteins termed fibroblast growth factor homologous factors (FHFs). In this paper, we report that all A-type FHFs exert rapid onset long-term inactivation on Nav1.6 and other sodium channels.

FGF14 (Fibroblast growth factor 14) down-regulates the activity of [this protein] by binding.
  Evidence (PMID 20679355; Homo sapiens, neuron): Sodium channel fast inactivation is modulated by alpha subunit interaction with a family of cytoplasmic proteins termed fibroblast growth factor homologous factors (FHFs). In this paper, we report that all A-type FHFs exert rapid onset long-term inactivation on Nav1.6 and other sodium channels.

carbamazepine (chemical) down-regulates the activity of [this protein] by chemical inhibition.
  Evidence (PMID 1658608; Rattus norvegicus): This study examined the actions of phenytoin, carbamazepine, lidocaine, and verapamil on rat brain type IIA Na+ channels functionally expressed in mammalian cells, using the whole-cell voltage-clamp recording technique. The drugs blocked Na+ currents in both a tonic and use-dependent manner.

lidocaine (chemical) down-regulates the activity of [this protein] by chemical inhibition.
  Evidence (PMID 1658608; Rattus norvegicus): This study examined the actions of phenytoin, carbamazepine, lidocaine, and verapamil on rat brain type IIA Na+ channels functionally expressed in mammalian cells, using the whole-cell voltage-clamp recording technique. The drugs blocked Na+ currents in both a tonic and use-dependent manner.

phenytoin (chemical) down-regulates the activity of [this protein] by chemical inhibition.
  Evidence (PMID 1658608; Rattus norvegicus): This study examined the actions of phenytoin, carbamazepine, lidocaine, and verapamil on rat brain type IIA Na+ channels functionally expressed in mammalian cells, using the whole-cell voltage-clamp recording technique. The drugs blocked Na+ currents in both a tonic and use-dependent manner.

verapamil (chemical) down-regulates the activity of [this protein] by chemical inhibition.
  Evidence (PMID 1658608; Rattus norvegicus): This study examined the actions of phenytoin, carbamazepine, lidocaine, and verapamil on rat brain type IIA Na+ channels functionally expressed in mammalian cells, using the whole-cell voltage-clamp recording technique. The drugs blocked Na+ currents in both a tonic and use-dependent manner.

GSK3B (Glycogen synthase kinase-3 beta) down-regulates the activity of [this protein] by phosphorylation at Thr1966 (TPEKTDMtPSTTSPP).
  Evidence (PMID 32599005; Homo sapiens, neuron): Glycogen synthase kinase 3β (GSK3beta) phosphorylates the Nav1.2C-terminal tail at T1966, suppressing Na+ currents and channel trafficking to the plasma membrane

PKA (protein family: PRKACA, PRKACG, PRKACB) down-regulates the activity of [this protein] by phosphorylation.
  Evidence (PMID 32599005; Homo sapiens, neuron): For example, protein kinase A (PKA) and protein kinase C (PKC) have been shown to phosphorylate multiple serine residues on the interdomain I-II and III-IV linkers of Nav1.2, significantly reducing current and increasing firing thresholds

PKC (protein family: PRKCG, PRKCB, PRKCA, PRKCH, PRKCI, PRKCE, PRKCQ, PRKCZ, PRKCD) down-regulates the activity of [this protein] by phosphorylation.
  Evidence (PMID 32599005; Homo sapiens, neuron): For example, protein kinase A (PKA) and protein kinase C (PKC) have been shown to phosphorylate multiple serine residues on the interdomain I-II and III-IV linkers of Nav1.2, significantly reducing current and increasing firing thresholds

CoREST-HDAC complex (complex: KDM1A, ZNF217, HDAC1, HDAC2, RCOR1) represses the expression of [this protein] by transcriptional regulation (indirect).
  Evidence (PMID 16140033; Homo sapiens, HeLa cell): This suggests that the HDACs in the LSD1 complex are likely to function upstream of CoREST/LSD1, generating a hypoacetylated histone substrate, which can then be better recognized by CoREST/LSD1. Further supporting this model, we found that inhibition of HDAC activity by TSA resulted in derepression of two LSD1 target genes, the human neuronal-specific sodium channel (SCN) genes, SCNA2 and SCNA3 (Figure 1H).

IL10 (Interleukin-10) represses the expression of [this protein] by transcriptional regulation (indirect).
  Evidence (PMID 23357618; Rattus norvegicus): Interleukin-10 down-regulates voltage gated sodium channels in rat dorsal root ganglion neurons. Consistent with the electrophysiological results, real-time PCR and western blot revealed that IL-10 (200 pg/ml) down-regulated VGSCs in both mRNA and protein levels and reversed the up-regulation of VGSCs by TNF-α.

KDM5C (Lysine-specific demethylase 5C) represses the expression of [this protein] by transcriptional regulation (indirect).
  Evidence (PMID 31691806; Mus musculus): The KDM5C decrease was associated with a lack of repression of downstream target genes [this protein], Syn1 and Bdnf in the embryonic brain of Arx-null mice.

RCOR1 (REST corepressor 1) represses the expression of [this protein] by transcriptional regulation (indirect).
  Evidence (PMID 10449787; Homo sapiens, HEK-293 cell): We show here that CoREST, a newly identified human protein, functions as a corepressor for REST. A single zinc finger motif in REST is required for CoREST interaction. Together, REST and CoREST mediate repression of the type II sodium channel promoter in nonneural cells, and the REST/CoREST complex may mediate long-term repression essential to maintenance of cell identity.

REST (RE1-silencing transcription factor) represses the expression of [this protein] by transcriptional regulation (indirect).
  Evidence (PMID 10449787; Homo sapiens, HEK-293 cell): We show here that CoREST, a newly identified human protein, functions as a corepressor for REST. A single zinc finger motif in REST is required for CoREST interaction. Together, REST and CoREST mediate repression of the type II sodium channel promoter in nonneural cells, and the REST/CoREST complex may mediate long-term repression essential to maintenance of cell identity.

NEDD4L (E3 ubiquitin-protein ligase NEDD4-like) destabilizes [this protein] by ubiquitination.
  Evidence (PMID 23778145; Mus musculus, neuron): The control of Nav density at the cell membrane is crucial to ensuring normal neuronal excitability. Navs are subject to posttranslational modifications that may influence their cell membrane availability. Ubiquitylation is a key process that orchestrates the internalization and subsequent degradation or recycling of Navs. This is accomplished by ubiquitin protein ligases, such as NEDD4-2 (neuronal precursor cell expressed developmentally downregulated-4 type 2).

Regulated entity: SCN2A
Identifier: Q99250
Protein name: Sodium channel protein type 2 subunit alpha